A KEGG ortholog group

[Functional classification]
- KEGG Orthology (KO) > Brite Hierarchies > Protein families: signaling and cellular processes > Transporters
- Transporters > ABC transporters, prokaryotic type > Metallic cation, iron-siderophore and vitamin B12 transporters > Cobalamin transporter

This ortholog is cobalamin transport system permease protein.
KEGG ortholog K25027
Symbol: btuC

[Genes in model organisms]
- Bacillus subtilis subsp. subtilis 168: yvrB

[Cross-references]
- COG: COG0609
- TC: 3.A.1.13.2 3.A.1.14.9 3.A.1.14.26

[References]
- Rodionova IA et al. Genomic distribution of B-vitamin auxotrophy and uptake transporters in environmental bacteria from the Chloroflexi phylum. Environ Microbiol Rep 7:204-10 (2015) doi:10.1111/1758-2229.12227
